DNAJB1 (Homo sapiens): relations recorded in Comparative Toxicogenomics Database
This database curates links between chemicals and genes. Its gene-to-gene pairs are inferred by rule, often only because both genes are linked to the same chemical, so the cited papers may not show a direct effect.

DNAJB1 controls expression of SNCA [PMID 16678164].
DNAJB1 has its expression controlled by BMP4 [PMID 34480604]; EGF [PMID 34480604]; FGF1 [PMID 34480604]; FGF2 [PMID 34480604, 37664457]; FGF9 [PMID 34480604]; HGF [PMID 34480604]; INHBA [PMID 34480604]; INS [PMID 28628672]; NAT10 [PMID 35877022]; NOG [PMID 27188386]; RGS2 [PMID 34170685]; WNT3A [PMID 34480604].
DNAJB1 has its state changed by AQP7 [PMID 11972053, 32406909]; AQP9 [PMID 11972053, 19341753, 32406909]; AS3MT [PMID 28537708, 32406909]; CTSL [PMID 23968587, 32406909]; GSTO1 [PMID 16930657, 32406909]; PNP [PMID 12928150, 19248796, 32406909]; SLCO1B1 [PMID 16479312, 32406909].
DNAJB1 is affected by 1-naphthyl isothiocyanate [PMID 27344345]; 17alpha-ethynylestradiol [PMID 27344345]; 17beta-estradiol [PMID 20106945]; 2,2',4,4'-Tetrabromodiphenyl ether [PMID 31675489]; 2,3,7,8-tetrachlorodibenzodioxine [PMID 20106945, 21632981, 33387578]; 2,4,6-tribromophenol [PMID 31675489]; 2,4-dibromophenyl 2,4,6-tribromophenyl ether [PMID 31675489]; 2-methylcholine [PMID 21179406]; 3-isobutyl-1-methyl-7H-xanthine [PMID 28628672]; 4,4'-sulfonyldiphenol [PMID 28628672]; Arsenic Trioxide [PMID 19417148, 20458559, 20724260, 24356939]; Bardoxolone methyl [PMID 34480604]; CHIR 99021 [PMID 34480604]; Copper [PMID 20971185, 24690739, 25167922]; Cuprizon [PMID 34122009]; Delta(9)-tetrahydrocannabinol [PMID 18454173, 32103029]; FR900359 [PMID 37730182]; L-ascorbic acid [PMID 34480604]; L-ascorbic acid 2-phosphate [PMID 34480604]; Lactic Acid [PMID 30851411]; Licochalcone B [PMID 33647349]; N(alpha)-methyl-L-tryptophan [PMID 31054353]; N-acetyl-L-cysteine [PMID 18723479]; Silver [PMID 26014281, 28959546]; Vincristine [PMID 23649840].
DNAJB1 is affected by XAV939 [PMID 34480604]; Zinc deficiency [PMID 18593933]; acrolein [PMID 32699268]; acrylamide [PMID 32763439]; aflatoxin B1 [PMID 27153756]; albendazole [PMID 16861626]; all-trans-retinoic acid [PMID 33167477]; alpha-pinene [PMID 32699268]; antimonite [PMID 32076005]; arotinoid acid [PMID 34480604]; arsenite(3-) [PMID 32076005, 32406909]; bathocuproine disulfonic acid [PMID 15477007]; belinostat [PMID 19606018]; benzene [PMID 19162166]; benzene-1,2,4-triol [PMID 17572062]; benzo[a]pyrene [PMID 19770486, 21569818, 21715664, 24356939]; bilirubin IXalpha [PMID 20196124]; bisphenol A [PMID 31675489]; bortezomib [PMID 15509775]; cadmium atom [PMID 11985888, 16020198, 21120746, 24284285, 31738976, 33559965 and 1 more]; cadmium sulfate [PMID 12064557]; cannabidiol [PMID 26504004, 31518892]; carbamazepine [PMID 24752500]; chenodeoxycholic acid [PMID 32152650]; chloropicrin [PMID 26352163].
DNAJB1 is affected by cisplatin [PMID 27392435]; cobalt dichloride [PMID 19320972, 19376846, 24356939, 24386269]; copper(II) chloride [PMID 17211630]; copper(II) oxide [PMID 22077320]; copper(II) sulfate [PMID 19549813]; cortisol [PMID 34480604]; crocidolite asbestos [PMID 25351596]; crotonaldehyde [PMID 20471460]; cyclophosphamide [PMID 24356939]; cyclosporin A [PMID 20106945, 25562108, 32152650]; decabromodiphenyl ether [PMID 31675489]; deguelin [PMID 33512557]; deoxycholic acid [PMID 32152650]; dexamethasone [PMID 28628672]; diazinon [PMID 22964155, 24356939]; diclofenac [PMID 24752500]; dieldrin [PMID 31068361]; diethyl maleate [PMID 33545341, 34480604]; disulfiram [PMID 24690739]; dorsomorphin [PMID 27188386]; doxorubicin [PMID 15033991, 29803840]; elesclomol [PMID 18723479]; emodin [PMID 16045814]; gefitinib [PMID 33132241]; glycochenodeoxycholic acid [PMID 32152650].
DNAJB1 is affected by glycocholic acid [PMID 32152650]; glycodeoxycholic acid [PMID 32152650]; haloperidol [PMID 34122009]; hydroquinone [PMID 15452088]; indometacin [PMID 28628672]; iron dichloride [PMID 35984750]; ivermectin [PMID 16861626, 32959892]; leflunomide [PMID 28988120]; menadione [PMID 20044591]; mercury dibromide [PMID 27188386]; methyl methanesulfonate [PMID 23649840]; methylisothiazolinone [PMID 31629900]; methylmercury chloride [PMID 24356939, 28001369]; mono(2-ethylhexyl) phthalate [PMID 24356939]; motexafin gadolinium [PMID 16357179]; naphthoquinone [PMID 23811387]; nefazodone [PMID 24136188, 32152650]; nickel atom [PMID 23195993]; organoselenium compound [PMID 25167922]; ozone [PMID 32699268, 35430440]; p-chloromercuribenzoic acid [PMID 27188386]; paracetamol [PMID 11264010, 12540782, 17202762, 18246545, 18346771, 18544908 and 4 more]; perfluorooctanoic acid [PMID 19162173, 21318169, 25868421, 26794494]; piroxicam [PMID 21858171]; progesterone [PMID 18037150].
DNAJB1 is affected by propanil [PMID 24356939]; pyrrolidine dithiocarbamate [PMID 15477007]; raloxifene hydrochloride [PMID 16497877]; resorcinol [PMID 22623647]; silicon dioxide [PMID 19073995, 25351596]; silver(1+) nitrate [PMID 22831968]; sodium arsenite [PMID 12679051, 12760830, 16014739, 16729991, 24516582, 25270620]; sodium dichromate [PMID 12760830]; sunitinib [PMID 31533062]; tebufenpyrad [PMID 33512557]; temozolomide [PMID 31758290]; tert-butyl hydroperoxide [PMID 15336504]; thalidomide [PMID 20525221]; thimerosal [PMID 16870260]; trichostatin A [PMID 19606018]; tunicamycin [PMID 20196124]; urethane [PMID 28818685]; valproic acid [PMID 29154799]; volatile organic compound [PMID 32699268]; zinc acetate [PMID 16357179].
DNAJB1 is in a complex with G3BP1.